# Biosynthesis of secondary metabolites (part 19 of 29)
KEGG reference pathway map01110

Further reactions:
Links Triacylglycerol and 1,2-Diacyl-sn-glycerol. Reaction R02250: Triacylglycerol + H2O <=> 1,2-Diacyl-sn-glycerol + Fatty acid [EC 3.1.1.3]. Catalysed by triacylglycerol lipase (lip, TGL2, K01046); bile salt-stimulated lipase (CEL, K12298); patatin-like phospholipase domain-containing protein 3 (PNPLA3, K13534); pancreatic triacylglycerol lipase (PNLIP, PL, K14073); pancreatic lipase-related protein 1 (PNLIPRP1, PLRP1, K14074); pancreatic lipase-related protein 2 (PNLIPRP2, PLRP2, K14075); pancreatic lipase-related protein 3 (PNLIPRP3, PLRP3, K14076); gastric triacylglycerol lipase (LIPF, K14452); TAG lipase / steryl ester hydrolase / phospholipase A2 / LPA acyltransferase (TGL4, K14674); TAG lipase / lysophosphatidylethanolamine acyltransferase (TGL3, K14675); patatin-like phospholipase domain-containing protein 2 (PNPLA2, ATGL, K16816); lipase ATG15 (ATG15, AUT5, K17900); hepatic triacylglycerol lipase (LIPC, K22283); endothelial lipase (LIPG, K22284).
1,2-Diacyl-sn-glycerol <=> Phosphatidate. Reaction R02239: Phosphatidate + H2O <=> 1,2-Diacyl-sn-glycerol + Orthophosphate [EC 3.1.3.4, 3.1.3.81]. Catalysed by phospholipid phosphatase (PLPP1_2_3, K01080); phosphatidate phosphatase LPIN (LPIN, K15728); diacylglycerol diphosphate phosphatase / phosphatidate phosphatase (DPP1, DPPL, K18693).
Phosphatidate <=> CDP-diacylglycerol. Reaction R01797: CDP-diacylglycerol + H2O <=> CMP + Phosphatidate [EC 3.6.1.26]. Catalysed by CDP-diacylglycerol pyrophosphatase (cdh, K01521).
CDP-diacylglycerol <=> Phosphatidylserine. Reaction R01800: CDP-diacylglycerol + L-Serine <=> CMP + Phosphatidylserine [EC 2.7.8.8]. Catalysed by CDP-diacylglycerol---serine O-phosphatidyltransferase (pssA, K00998); CDP-diacylglycerol---serine O-phosphatidyltransferase (CHO1, pssA, K17103).
Phosphatidylserine <=> Phosphatidylethanolamine. Reaction R02055: Phosphatidylserine <=> Phosphatidylethanolamine + CO2 [EC 4.1.1.65]. Catalysed by phosphatidylserine decarboxylase (psd, PISD, K01613).
Phosphatidylethanolamine <=> Phosphatidate. Reaction R02051: Phosphatidylethanolamine + H2O <=> Ethanolamine + Phosphatidate [EC 3.1.4.4]. Catalysed by phospholipase D1/2 (PLD1_2, K01115); phospholipase D3/4 (PLD3_4, K16860); phospholipase D (pld, K17717).
Phosphatidate <=> CDP-diacylglycerol. Reaction R01799: CTP + Phosphatidate <=> Diphosphate + CDP-diacylglycerol [EC 2.7.7.41]. Catalysed by phosphatidate cytidylyltransferase (CDS1, CDS2, K00981).
CDP-diacylglycerol <=> Phosphatidylcholine. Reaction R05794: CDP-diacylglycerol + Choline <=> CMP + Phosphatidylcholine [EC 2.7.8.24]. Catalysed by phosphatidylcholine synthase (pcs, K01004).
Phosphatidylcholine <=> Phosphatidate. Reaction R01310: Phosphatidylcholine + H2O <=> Phosphatidate + Choline [EC 3.1.4.4]. Catalysed by phospholipase D1/2 (PLD1_2, K01115); phospholipase D3/4 (PLD3_4, K16860); phospholipase D (pld, K17717).
Phosphatidate <=> 1-Acyl-sn-glycerol 3-phosphate. Reaction R02241: Phosphatidate + CoA <=> 1-Acyl-sn-glycerol 3-phosphate + Acyl-CoA [EC 2.3.1.51]. Catalysed by 1-acyl-sn-glycerol-3-phosphate acyltransferase (plsC, K00655); lysophosphatidate acyltransferase (AGPAT1_2, K13509); lysocardiolipin and lysophospholipid acyltransferase (LCLAT1, AGPAT8, K13513); lysophospholipid acyltransferase 1/2 (MBOAT1_2, K13517); lysophospholipid acyltransferase (LPT1, ALE1, K13519); lysophosphatidic acid acyltransferase / lysophosphatidylinositol acyltransferase (AGPAT3_4, K13523); TAG lipase / steryl ester hydrolase / phospholipase A2 / LPA acyltransferase (TGL4, K14674); lysophosphatidiate acyltransferase (AGPAT5, K19007); 1-acylglycerol-3-phosphate O-acyltransferase (LOA1, K22831).
Phosphatidate <=> 2-Acyl-sn-glycerol 3-phosphate. Reaction R02242: Acyl-CoA + 2-Acyl-sn-glycerol 3-phosphate <=> CoA + Phosphatidate [EC 2.3.1.52]. Enzyme: 2-acylglycerol-3-phosphate O-acyltransferase.
Phosphatidylcholine <=> 1,2-Diacyl-sn-glycerol. Reaction R01312: Phosphatidylcholine + H2O <=> 1,2-Diacyl-sn-glycerol + Choline phosphate [EC 3.1.4.3]. Catalysed by phospholipase C (plc, K01114); phospholipase C / alpha-toxin (plc, cpa, K16619).
1,2-Diacyl-sn-glycerol <=> Phosphatidate. Reaction R02240: ATP + 1,2-Diacyl-sn-glycerol <=> ADP + Phosphatidate [EC 2.7.1.107]. Catalysed by diacylglycerol kinase (ATP) (dgkA, DGK, K00901); diacylglycerol kinase (ATP) (dagK, K07029).
Links 1,2-Diacyl-sn-glycerol and Triacylglycerol. Reaction R05333: Phospholipid + 1,2-Diacyl-sn-glycerol <=> Lysophospholipid + Triacylglycerol [EC 2.3.1.158]. Catalysed by phospholipid:diacylglycerol acyltransferase (K00679).
Links Triacylglycerol and 1,2-Diacyl-sn-glycerol. Reaction R02251: Triacylglycerol + CoA <=> 1,2-Diacyl-sn-glycerol + Acyl-CoA [EC 2.3.1.20]. Catalysed by wax synthase / diacylglycerol O-acyltransferase (tgs, wax-dgat, K00635); diacylglycerol O-acyltransferase 1 (DGAT1, K11155); diacylglycerol O-acyltransferase 2 (DGAT2, K11160); 2-acylglycerol O-acyltransferase 3 (MOGAT3, MGAT3, K14456); diacylglycerol O-acyltransferase / trehalose O-mycolyltransferase / mycolyltransferase Ag85 (fbp, K18851); diacylglycerol O-acyltransferase 2, plant (DGAT2, K22848); diacylglycerol O-acyltransferase 3, plant (DGAT3, K22849); diacylglycerol/phytol O-acyltransferase (PES, K27538); diacylglycerol/phytol O-acyltransferase (K27539).
Links 1,2-Diacyl-sn-glycerol and Sulfoquinovosyldiacylglycerol. Reaction R06867: UDP-6-sulfoquinovose + 1,2-Diacyl-sn-glycerol <=> Sulfoquinovosyldiacylglycerol + UDP. Catalysed by sulfoquinovosyltransferase (SQD2, K06119).
1,2-Diacyl-sn-glycerol <=> Phosphatidate. Reaction R09944: CTP + 1,2-Diacyl-sn-glycerol <=> CDP + Phosphatidate [EC 2.7.1.174]. Catalysed by diacylglycerol kinase (CTP) (DGK1, K16368).
Phosphatidylcholine <=> (9Z,12Z,15Z)-Octadecatrienoic acid. Reaction R07859: Phosphatidylcholine + H2O <=> 1-Acyl-sn-glycero-3-phosphocholine + (9Z,12Z,15Z)-Octadecatrienoic acid [EC 3.1.1.4]. Catalysed by secretory phospholipase A2 (PLA2G, SPLA2, K01047); phospholipase A1/A2 (pldA, K01058); phospholipase B1, membrane-associated (PLB1, PLB, K14621); TAG lipase / steryl ester hydrolase / phospholipase A2 / LPA acyltransferase (TGL4, K14674); cytosolic phospholipase A2 (PLA2G4, CPLA2, K16342); calcium-independent phospholipase A2 (PLA2G6, IPLA2, K16343); HRAS-like suppressor 3 (PLA2G16, K16817).
Phosphatidylcholine <=> (9Z,12Z,15Z)-Octadecatrienoic acid. Reaction R07860: Phosphatidylcholine + H2O <=> 2-Acyl-sn-glycero-3-phosphocholine + (9Z,12Z,15Z)-Octadecatrienoic acid [EC 3.1.1.32]. Catalysed by phospholipase A1/A2 (pldA, K01058); cGAMP-activated phospholipase (capV, K06900); HRAS-like suppressor 3 (PLA2G16, K16817); phospholipase A1 (DAD1, K16818); phospholipase A1 (LCAT3, K22389).
Phosphatidylethanolamine <=> 1,2-Diacyl-sn-glycerol. Reaction R02052: Phosphatidylethanolamine + H2O <=> 1,2-Diacyl-sn-glycerol + Ethanolamine phosphate [EC 3.1.4.3, 3.1.4.62]. Catalysed by phospholipase C (plc, K01114); sphingomyelin synthase / ceramide phosphoethanolamine synthase / phosphatidylethanolamine phospholipase C (SGMS, K04714); phospholipase C / alpha-toxin (plc, cpa, K16619); ceramide phosphoethanolamine synthase / phosphatidylethanolamine phospholipase C (SAMD8, K22697).
Phosphatidylethanolamine <=> Phosphatidyl-N-methylethanolamine. Reaction R02056: S-Adenosyl-L-methionine + Phosphatidylethanolamine <=> S-Adenosyl-L-homocysteine + Phosphatidyl-N-methylethanolamine [EC 2.1.1.17]. Catalysed by phosphatidylethanolamine/phosphatidyl-N-methylethanolamine N-methyltransferase (PEMT, K00551); phosphatidylethanolamine/phosphatidyl-N-methylethanolamine N-methyltransferase (pmtA, K00570); phosphatidylethanolamine N-methyltransferase (CHO2, K16369).
Phosphatidyl-N-methylethanolamine <=> Phosphatidyl-N-dimethylethanolamine. Reaction R03424: S-Adenosyl-L-methionine + Phosphatidyl-N-methylethanolamine <=> S-Adenosyl-L-homocysteine + Phosphatidyl-N-dimethylethanolamine [EC 2.1.1.16, 2.1.1.71]. Catalysed by phosphatidyl-N-methylethanolamine N-methyltransferase (PLMT, K00550); phosphatidylethanolamine/phosphatidyl-N-methylethanolamine N-methyltransferase (PEMT, K00551); phosphatidylethanolamine/phosphatidyl-N-methylethanolamine N-methyltransferase (pmtA, K00570).
Phosphatidyl-N-dimethylethanolamine <=> Phosphatidylcholine. Reaction R01320: S-Adenosyl-L-methionine + Phosphatidyl-N-dimethylethanolamine <=> S-Adenosyl-L-homocysteine + Phosphatidylcholine [EC 2.1.1.16, 2.1.1.71]. Catalysed by phosphatidyl-N-methylethanolamine N-methyltransferase (PLMT, K00550); phosphatidylethanolamine/phosphatidyl-N-methylethanolamine N-methyltransferase (PEMT, K00551); phosphatidylethanolamine/phosphatidyl-N-methylethanolamine N-methyltransferase (pmtA, K00570).
Phosphatidylethanolamine <=> 1,2-Diacyl-sn-glycerol. Reaction R02057: CDP-ethanolamine + 1,2-Diacyl-sn-glycerol <=> CMP + Phosphatidylethanolamine [EC 2.7.8.1]. Catalysed by ethanolaminephosphotransferase (EPT1, K00993); choline/ethanolamine phosphotransferase (CEPT1, K13644).
Phosphatidylserine <=> Phosphatidylethanolamine. Reaction R07376: Phosphatidylethanolamine + L-Serine <=> Phosphatidylserine + Ethanolamine [EC 2.7.8.29]. Catalysed by phosphatidylserine synthase 2 (PTDSS2, K08730).
ADP <=> ATP. Reaction R00331: ATP + NDP <=> ADP + Nucleoside triphosphate [EC 2.7.4.6]. Catalysed by nucleoside-diphosphate kinase (ndk, NME, K00940); adenylate/nucleoside-diphosphate kinase (AK9, K18533).
Reaction R08844: ATP + 1D-1-Guanidino-3-amino-1,3-dideoxy-scyllo-inositol <=> ADP + N1-Amidinostreptamine 6-phosphate [EC 2.7.1.-].
Links L-Arginine + N1-Amidinostreptamine 6-phosphate and L-Ornithine + Streptidine 6-phosphate. Reaction R05547: N1-Amidinostreptamine 6-phosphate + L-Arginine <=> Streptidine 6-phosphate + L-Ornithine.
dTDP-L-dihydrostreptose + Streptidine 6-phosphate <=> O-(1->4)-alpha-L-Dihydrostreptosyl-streptidine 6-phosphate. Reaction R04222: dTDP-L-dihydrostreptose + Streptidine 6-phosphate <=> dTDP + O-(1->4)-alpha-L-Dihydrostreptosyl-streptidine 6-phosphate [EC 2.4.2.27]. Catalysed by dTDP-dihydrostreptose-streptidine-6-phosphate dihydrostreptosyltransferase (K04341).
Links O-(1->4)-alpha-L-Dihydrostreptosyl-streptidine 6-phosphate and Dihydrostreptomycin 6-phosphate. Reaction R06365: O-(1->4)-alpha-L-Dihydrostreptosyl-streptidine 6-phosphate + NDP-N-methyl-L-glucosamine <=> Dihydrostreptomycin 6-phosphate + NDP.
L-Ornithine <=> L-Glutamate 5-semialdehyde. Reaction R00667: L-Ornithine + 2-Oxoglutarate <=> L-Glutamate 5-semialdehyde + L-Glutamate [EC 2.6.1.13]. Catalysed by ornithine--oxo-acid transaminase (rocD, OAT, K00819).
L-Glutamate 5-semialdehyde <=> L-Glutamyl 5-phosphate. Reaction R03313: L-Glutamate 5-semialdehyde + Orthophosphate + NADP+ <=> L-Glutamyl 5-phosphate + NADPH + H+ [EC 1.2.1.41]. Catalysed by glutamate-5-semialdehyde dehydrogenase (proA, K00147); delta-1-pyrroline-5-carboxylate synthetase (ALDH18A1, P5CS, K12657).
Links L-Glutamate 5-semialdehyde and (S)-1-Pyrroline-5-carboxylate. Reaction R03314: L-Glutamate 5-semialdehyde <=> (S)-1-Pyrroline-5-carboxylate + H2O. Non-enzymatic.
L-Glutamate 5-semialdehyde <=> N-Acetyl-L-glutamate 5-semialdehyde. Reaction R12085: Acetyl-CoA + L-Glutamate 5-semialdehyde <=> CoA + N-Acetyl-L-glutamate 5-semialdehyde [EC 2.3.1.271]. Catalysed by L-glutamate-5-semialdehyde N-acetyltransferase (MRP, K22842).
N-Acetyl-L-glutamate 5-semialdehyde <=> N-Acetyl-L-glutamate 5-phosphate. Reaction R03443: N-Acetyl-L-glutamate 5-semialdehyde + Orthophosphate + NADP+ <=> N-Acetyl-L-glutamate 5-phosphate + NADPH + H+ [EC 1.2.1.38]. Catalysed by N-acetyl-gamma-glutamyl-phosphate reductase (argC, K00145); N-acetyl-gamma-glutamyl-phosphate reductase / acetylglutamate kinase (ARG56, K12659).
L-Ornithine <=> Putrescine. Reaction R00670: L-Ornithine <=> Putrescine + CO2 [EC 4.1.1.17]. Catalysed by ornithine decarboxylase (ODC1, speC, K01581).
Putrescine <=> N-Methylputrescine. Reaction R01153: S-Adenosyl-L-methionine + Putrescine <=> S-Adenosyl-L-homocysteine + N-Methylputrescine [EC 2.1.1.53]. Catalysed by putrescine N-methyltransferase (PMT, K05353).
N-Methylputrescine <=> 1-Methylpyrrolinium. Reaction R04027: N-Methylputrescine + Oxygen + H+ <=> 1-Methylpyrrolinium + Hydrogen peroxide + Ammonia [EC 1.4.3.21]. Catalysed by primary-amine oxidase (AOC3, AOC2, K00276).
S-Adenosylmethioninamine + Putrescine <=> Spermidine. Reaction R01920: S-Adenosylmethioninamine + Putrescine <=> 5'-Methylthioadenosine + Spermidine [EC 2.5.1.16]. Catalysed by spermidine synthase (speE, SRM, K00797); spermidine synthase / saccharopine dehydrogenase (NADP+, L-glutamate-forming) (SPE3-LYS9, K24034).
L-Ornithine <=> L-Proline. Reaction R00671: L-Ornithine <=> L-Proline + Ammonia [EC 4.3.1.12]. Catalysed by ornithine cyclodeaminase (ocd, K01750); arginine dihydrolase / ornithine cyclodeaminase (argZ, K27542).
sn-Glycerol 3-phosphate <=> Glycerone phosphate. Reaction R00842: sn-Glycerol 3-phosphate + NAD+ <=> Glycerone phosphate + NADH + H+ [EC 1.1.1.8, 1.1.1.94]. Catalysed by glycerol-3-phosphate dehydrogenase (NAD+) (GPD1, K00006); glycerol-3-phosphate dehydrogenase (NAD(P)+) (gpsA, K00057).
sn-Glycerol 3-phosphate <=> Glycerone phosphate. Reaction R00844: sn-Glycerol 3-phosphate + NADP+ <=> Glycerone phosphate + NADPH + H+ [EC 1.1.1.94]. Catalysed by glycerol-3-phosphate dehydrogenase (NAD(P)+) (gpsA, K00057).
sn-Glycerol 3-phosphate <=> Glycerone phosphate. Reaction R00846: sn-Glycerol 3-phosphate + Oxygen <=> Glycerone phosphate + Hydrogen peroxide [EC 1.1.3.21]. Catalysed by alpha-glycerophosphate oxidase (glpO, K00105); glycerol-3-phosphate oxidase (glpD, K28477).
sn-Glycerol 3-phosphate <=> Glycerone phosphate. Reaction R00848: sn-Glycerol 3-phosphate + FAD <=> Glycerone phosphate + FADH2 [EC 1.1.5.3]. Catalysed by glycerol-3-phosphate dehydrogenase (glpA, glpD, K00111); glycerol-3-phosphate dehydrogenase subunit B (glpB, K00112); glycerol-3-phosphate dehydrogenase subunit C (glpC, K00113).
sn-Glycerol 3-phosphate <=> 1-Acyl-sn-glycerol 3-phosphate. Reaction R00851: sn-Glycerol 3-phosphate + Acyl-CoA <=> 1-Acyl-sn-glycerol 3-phosphate + CoA [EC 2.3.1.15]. Catalysed by glycerol-3-phosphate O-acyltransferase 1/2 (GPAT1_2, K00629); glycerol-3-phosphate O-acyltransferase (plsB, K00631); glycerol-3-phosphate O-acyltransferase 3/4 (GPAT3_4, AGPAT9, K13506); glycerol-3-phosphate O-acyltransferase / dihydroxyacetone phosphate acyltransferase (GAT, K13507); glycerol-3-phosphate acyltransferase (GPAT, K13508).
sn-Glycerol 3-phosphate <=> 2-Acyl-sn-glycerol 3-phosphate. Reaction R06872: sn-Glycerol 3-phosphate + Acyl-CoA <=> 2-Acyl-sn-glycerol 3-phosphate + CoA [EC 2.3.1.198]. Catalysed by glycerol-3-phosphate acyltransferase (GPAT, K13508).
sn-Glycerol 3-phosphate <=> 1-Acyl-sn-glycerol 3-phosphate. Reaction R12241: Acyl phosphate + sn-Glycerol 3-phosphate <=> 1-Acyl-sn-glycerol 3-phosphate + Orthophosphate [EC 2.3.1.275]. Catalysed by acyl phosphate:glycerol-3-phosphate acyltransferase (plsY, K08591).
Reaction R01529: D-Ribulose 5-phosphate <=> D-Xylulose 5-phosphate [EC 5.1.3.1]. Catalysed by ribulose-phosphate 3-epimerase (rpe, RPE, K01783).
4-Hydroxy-3-polyprenylbenzoate <=> 3,4-Dihydroxy-5-polyprenylbenzoate. Reaction R08770: 4-Hydroxy-3-polyprenylbenzoate + 2 Reduced [2Fe-2S] ferredoxin + Oxygen + 2 H+ <=> 3,4-Dihydroxy-5-polyprenylbenzoate + 2 Oxidized [2Fe-2S] ferredoxin + H2O [EC 1.14.15.45, 1.14.13.-]. Catalysed by 4-hydroxy-3-polyprenylbenzoate 5-hydroxylase / 2-methoxy-6-polyprenylphenol 4-hydroxylase (COQ6, K06126).
3,4-Dihydroxy-5-polyprenylbenzoate <=> 3-Methoxy-4-hydroxy-5-polyprenylbenzoate. Reaction R08771: 3,4-Dihydroxy-5-polyprenylbenzoate + S-Adenosyl-L-methionine <=> 3-Methoxy-4-hydroxy-5-polyprenylbenzoate + S-Adenosyl-L-homocysteine [EC 2.1.1.114]. Catalysed by polyprenyldihydroxybenzoate methyltransferase / 3-demethylubiquinol 3-O-methyltransferase (COQ3, K00591).
3-Methoxy-4-hydroxy-5-polyprenylbenzoate <=> 2-Polyprenyl-6-methoxyphenol. Reaction R08772: 3-Methoxy-4-hydroxy-5-polyprenylbenzoate <=> 2-Polyprenyl-6-methoxyphenol + CO2 [EC 4.1.1.130, 4.1.1.-]. Catalysed by 4-hydroxy-3-methoxy-5-polyprenylbenzoate decarboxylase (COQ4, K18586).
2-Polyprenyl-6-methoxyphenol <=> 2-Polyprenyl-6-methoxy-1,4-benzoquinone. Reaction R08773: 2-Polyprenyl-6-methoxyphenol + Oxygen <=> 2-Polyprenyl-6-methoxy-1,4-benzoquinone + H2O [EC 1.14.13.-]. Catalysed by 2-octaprenyl-6-methoxyphenol hydroxylase (ubiH, K03185); 4-hydroxy-3-polyprenylbenzoate 5-hydroxylase / 2-methoxy-6-polyprenylphenol 4-hydroxylase (COQ6, K06126).
2-Polyprenyl-6-methoxy-1,4-benzoquinone <=> 2-Polyprenyl-3-methyl-6-methoxy-1,4-benzoquinone. Reaction R08774: 2-Polyprenyl-6-methoxy-1,4-benzoquinone + S-Adenosyl-L-methionine <=> 2-Polyprenyl-3-methyl-6-methoxy-1,4-benzoquinone + S-Adenosyl-L-homocysteine. Catalysed by demethylmenaquinone methyltransferase / 2-methoxy-6-polyprenyl-1,4-benzoquinol methylase (ubiE, K03183); 2-methoxy-6-polyprenyl-1,4-benzoquinol methylase (COQ5, K06127).
2-Polyprenyl-3-methyl-6-methoxy-1,4-benzoquinone <=> 2-Polyprenyl-3-methyl-5-hydroxy-6-methoxy-1,4-benzoquinone. Reaction R08775: 2-Polyprenyl-3-methyl-6-methoxy-1,4-benzoquinone + Reduced acceptor + Oxygen <=> 2-Polyprenyl-3-methyl-5-hydroxy-6-methoxy-1,4-benzoquinone + Acceptor + H2O [EC 1.14.13.-]. Catalysed by 3-demethoxyubiquinol 3-hydroxylase (ubiF, K03184); 3-demethoxyubiquinol 3-hydroxylase (coq7, K06134).
2-Polyprenyl-3-methyl-5-hydroxy-6-methoxy-1,4-benzoquinone <=> Ubiquinone. Reaction R08781: 2-Polyprenyl-3-methyl-5-hydroxy-6-methoxy-1,4-benzoquinone + S-Adenosyl-L-methionine <=> Ubiquinone + S-Adenosyl-L-homocysteine [EC 2.1.1.64]. Catalysed by polyprenyldihydroxybenzoate methyltransferase / 3-demethylubiquinol 3-O-methyltransferase (COQ3, K00591).
2-Polyprenyl-3-methyl-6-methoxy-1,4-benzoquinone <=> 2-Polyprenyl-3-methyl-5-hydroxy-6-methoxy-1,4-benzoquinone. Reaction R13408: 2-Polyprenyl-3-methyl-6-methoxy-1,4-benzoquinone + NADH + Oxygen <=> 2-Polyprenyl-3-methyl-5-hydroxy-6-methoxy-1,4-benzoquinone + NAD+ + H2O [EC 1.14.13.253]. Catalysed by 3-demethoxyubiquinone 3-hydroxylase (NADH) (COQ7, K28034).
L-Tryptophan <=> Indole-3-acetaldehyde oxime. Reaction R08160: L-Tryptophan + 2 [Reduced NADPH---hemoprotein reductase] + 2 Oxygen <=> Indole-3-acetaldehyde oxime + 2 [Oxidized NADPH---hemoprotein reductase] + CO2 + 3 H2O [EC 1.14.14.156]. Catalysed by tryptophan N-monooxygenase (CYP79B1_2, K11812); tryptophan N-monooxygenase (CYP79B3, K11813).
Indole-3-acetaldehyde oxime <=> S-(Indolylmethylthiohydroximoyl)-L-cysteine. Reaction R08168: Indole-3-acetaldehyde oxime + L-Cysteine + NADPH + Oxygen + H+ <=> S-(Indolylmethylthiohydroximoyl)-L-cysteine + NADP+ + 2 H2O [EC 1.14.14.45]. Catalysed by aromatic aldoxime N-monooxygenase (CYP83B1, K11818).
S-(Indolylmethylthiohydroximoyl)-L-cysteine <=> Indolylmethylthiohydroximate. Reaction R08170: S-(Indolylmethylthiohydroximoyl)-L-cysteine + H2O <=> Indolylmethylthiohydroximate + Pyruvate + Ammonia [EC 4.4.1.-]. Catalysed by S-alkyl-thiohydroximate lyase SUR1 (SUR1, RTY, K11819).
Indolylmethylthiohydroximate <=> Indolylmethyl-desulfoglucosinolate. Reaction R08164: Indolylmethylthiohydroximate + UDP-glucose <=> Indolylmethyl-desulfoglucosinolate + UDP [EC 2.4.1.195]. Catalysed by N-hydroxythioamide S-beta-glucosyltransferase (UGT74B1, K11820).
Indolylmethyl-desulfoglucosinolate <=> Glucobrassicin. Reaction R08167: Indolylmethyl-desulfoglucosinolate + 3'-Phosphoadenylyl sulfate <=> Glucobrassicin + Adenosine 3',5'-bisphosphate [EC 2.8.2.24]. Catalysed by aromatic desulfoglucosinolate sulfotransferase (ST5A, SOT16, K11821).
Links cyclo-Dopa-glucuronylglucoside + Betalamic acid and Amaranthin. Reaction R08818: cyclo-Dopa-glucuronylglucoside + Betalamic acid <=> Amaranthin + H2O. Non-enzymatic.
Links Amaranthin and Celosianin II. Reaction R08819: Amaranthin + 1-O-Feruloyl-beta-D-glucose <=> Celosianin II + D-Glucose [EC 2.3.1.-].
Links Betanin and Lampranthin II. Reaction R08823: Betanin + 1-O-Feruloyl-beta-D-glucose <=> Lampranthin II + D-Glucose [EC 2.3.1.-].
Links cyclo-Dopa 5-O-glucoside and cyclo-Dopa-glucuronylglucoside. Reaction R08817: cyclo-Dopa 5-O-glucoside + UDP-glucuronate <=> cyclo-Dopa-glucuronylglucoside + UDP [EC 2.4.1.-].
(R)-Reticuline <=> Laudanine. Reaction R08788: (R)-Reticuline + S-Adenosyl-L-methionine <=> Laudanine + S-Adenosyl-L-homocysteine [EC 2.1.1.291]. Catalysed by (R,S)-reticuline 7-O-methyltransferase (PSOMT1, K13390).
Morphinone <=> Morphine. Reaction R03591: Morphine + NAD+ <=> Morphinone + NADH + H+ [EC 1.1.1.218]. Catalysed by morphine 6-dehydrogenase (morA, K03378).
Morphine <=> Codeine. Reaction R09402: Codeine + 2-Oxoglutarate + Oxygen <=> Morphine + Formaldehyde + Succinate + CO2 [EC 1.14.11.32]. Catalysed by codeine 3-O-demethylase (CODM, K14975).
Codeine <=> Codeinone. Reaction R05124: Codeine + NADP+ <=> Codeinone + NADPH + H+ [EC 1.1.1.247]. Catalysed by codeinone reductase (COR1, K13394).
Reaction R05125: Codeinone <=> Neopinone [EC 5.3.3.24]. Catalysed by neopinone isomerase (NISO, K01828).
Neopinone <=> Thebaine. Reaction R05126: Thebaine + 2-Oxoglutarate + Oxygen <=> Neopinone + Formaldehyde + Succinate + CO2 [EC 1.14.11.31]. Catalysed by thebaine 6-O-demethylase (T6ODM, K14976).
D-Fructose 6-phosphate <=> D-Fructose 1,6-bisphosphate. Reaction R00756: ATP + D-Fructose 6-phosphate <=> ADP + D-Fructose 1,6-bisphosphate [EC 2.7.1.11]. Catalysed by 6-phosphofructokinase 1 (pfkA, PFK, K00850); 6-phosphofructokinase 2 (pfkB, K16370); ATP-dependent phosphofructokinase / diphosphate-dependent phosphofructokinase (pfk, pfp, K21071); 6-phosphofructokinase (PFK9, K24182).
Reaction R01068: D-Fructose 1,6-bisphosphate <=> Glycerone phosphate + D-Glyceraldehyde 3-phosphate [EC 4.1.2.13]. Catalysed by fructose 1,6-bisphosphate aldolase/phosphatase (fbp, K01622); fructose-bisphosphate aldolase, class I (ALDO, K01623); fructose-bisphosphate aldolase, class II (FBA, fbaA, K01624); fructose-bisphosphate aldolase, class I (fbaB, K11645); fructose-bisphosphate aldolase / 6-deoxy-5-ketofructose 1-phosphate synthase (K16305); fructose-bisphosphate aldolase / 2-amino-3,7-dideoxy-D-threo-hept-6-ulosonate synthase (K16306).
Reaction R01015: D-Glyceraldehyde 3-phosphate <=> Glycerone phosphate [EC 5.3.1.1]. Catalysed by triosephosphate isomerase (TIM) (TPI, tpiA, K01803).
D-Glyceraldehyde 3-phosphate <=> 3-Phospho-D-glyceroyl phosphate. Reaction R01061: D-Glyceraldehyde 3-phosphate + Orthophosphate + NAD+ <=> 3-Phospho-D-glyceroyl phosphate + NADH + H+ [EC 1.2.1.12, 1.2.1.59]. Catalysed by glyceraldehyde 3-phosphate dehydrogenase (phosphorylating) (GAPDH, gapA, K00134); glyceraldehyde-3-phosphate dehydrogenase (NAD(P)+) (phosphorylating) (gap2, gapB, K00150); glyceraldehyde-3-phosphate dehydrogenase (phosphorylating), spermatogenic (GAPDHS, K10705).
D-Glyceraldehyde 3-phosphate <=> 3-Phospho-D-glyceroyl phosphate. Reaction R01063: D-Glyceraldehyde 3-phosphate + Orthophosphate + NADP+ <=> 3-Phospho-D-glyceroyl phosphate + NADPH + H+ [EC 1.2.1.13, 1.2.1.59]. Catalysed by glyceraldehyde-3-phosphate dehydrogenase (NAD(P)+) (phosphorylating) (gap2, gapB, K00150).
D-Glyceraldehyde 3-phosphate + D-Fructose 6-phosphate <=> D-Erythrose 4-phosphate + D-Xylulose 5-phosphate. Reaction R01067: D-Fructose 6-phosphate + D-Glyceraldehyde 3-phosphate <=> D-Erythrose 4-phosphate + D-Xylulose 5-phosphate [EC 2.2.1.1]. Catalysed by transketolase (tktA, tktB, K00615).
D-Glyceraldehyde 3-phosphate + Sedoheptulose 7-phosphate <=> D-Xylulose 5-phosphate + D-Ribose 5-phosphate. Reaction R01641: Sedoheptulose 7-phosphate + D-Glyceraldehyde 3-phosphate <=> D-Ribose 5-phosphate + D-Xylulose 5-phosphate [EC 2.2.1.1]. Catalysed by transketolase (tktA, tktB, K00615).
